CAMK2N2
Organism: Homo sapiens
Identifier: Q96S95
Protein name: Calcium/calmodulin-dependent protein kinase II inhibitor 2

Regulation collected from pathway and interaction resources:
- CAMK2A (Calcium/calmodulin-dependent protein kinase type II subunit alpha) acts on CAMK2N2 [HPRD, PhosphoPoint; PMID 9724800]
- CAMK2B (Calcium/calmodulin-dependent protein kinase type II subunit beta) acts on CAMK2N2 [HPRD, PhosphoPoint; PMID 9724800]

Intercellular roles and location: intracellular